Enzyme: 2,4,6-trihydroxybenzophenone synthase
EC 2.3.1.220
Class: Transferases > Acyltransferases > Transferring groups other than aminoacyl groups
Systematic name: malonyl-CoA:benzoyl-CoA malonyltransferase (2,4,6-trihydroxybenzophenone-forming)
Also called: benzophenone synthase (ambiguous); BPS (ambiguous)

## Reaction
- 3 malonyl-CoA + benzoyl-CoA = 4 CoA + 2,4,6-trihydroxybenzophenone + 3 CO2

## Reactions in KEGG
- 3 Malonyl-CoA + Benzoyl-CoA <=> 4 CoA + 2,4,6-Trihydroxybenzophenone + 3 CO2 (R02447)

## Substrates
- malonyl-CoA; benzoyl-CoA

## Products
- CoA; 2,4,6-trihydroxybenzophenone; CO2

## Comment
- Involved in the biosynthesis of plant xanthones. The enzyme from the plant Hypericum androsaemum L can use 3-hydroxybenzoyl-CoA instead of benzoyl-CoA, but with lower activity (cf. EC 2.3.1.151, 2,3',4,6-tetrahydroxybenzophenone synthase).

## Orthologs
- 2,4,6-trihydroxybenzophenone synthase (BPS, K21386)

## History
- EC 2.3.1.220 created 2013

## References
- Schmidt W and Beerhues L. Alternative pathways of xanthone biosynthesis in cell cultures of Hypericum androsaemum L. FEBS Lett 420:143-6 (1997) PMID:9459298
- Nualkaew N et al. Benzophenone synthase from Garcinia mangostana L. pericarps. Phytochemistry 77:60-9 (2012) PMID:22390826
